Regulator: miR-29a
Type: microRNA
Organism: Homo sapiens
Identifier: URS00004E9304_9606

Targets:
miR-29a (microRNA) represses the expression of TET2 by post transcriptional regulation. PMID 17994015